Regulon: AgaR regulon
Organism: Enterobacter sp. 638
Source: RegPrecise 3
Regulator type: Transcription factor
Regulation mode: repressor
Size: 12 genes in 3 operons
Method: comparative genomics reconstruction; positions are relative to the first gene's start codon
Biological process: N-acetylgalactosamine utilization
Effector: N-acetylgalactosamine-6-phosphate; Galactosamine-6-phosphate
Regulator family: DeoR
Regulator locus tag: Ent638_3571
Regulog: AgaR - Enterobacteriales

Regulated operons:
Operon agaZ-agaV-agaW-agaE-agaF
  Sites: CTTTCGTTTCATTTC at -230 (score 5.9); CTTTCGTTATGTTTC at -134 (score 5.6); CTTTCGTTTTATTTT at -90 (score 5.9)
  agaZ (Ent638_3572): Tagatose-6-phosphate kinase (EC 2.7.1.144)
  agaV (Ent638_3573): PTS system, N-acetylgalactosamine-specific IIB component (EC 2.7.1.69)
  agaW (Ent638_3574): PTS system, N-acetylgalactosamine-specific IIC component (EC 2.7.1.69)
  agaE (Ent638_3575): PTS system, N-acetylgalactosamine-specific IID component (EC 2.7.1.69)
  agaF (Ent638_3576): PTS system, N-acetylgalactosamine- and galactosamine-specific IIA component (EC 2.7.1.69)
Operon agaS-agaY-agaB-agaC-agaD-agaI
  Sites: TTTTCGTTTTATTTC at -144 (score 5.7); CTTTCACTTTCCTTT at -113 (score 4.6)
  agaS (Ent638_3577): Galactosamine-6-phosphate isomerase (EC 5.3.1.-)
  agaY (Ent638_3578): Tagatose-1,6-bisphosphate aldolase (EC 4.1.2.-)
  agaB (Ent638_3579): PTS system, galactosamine-specific IIB component (EC 2.7.1.69)
  agaC (Ent638_3580): PTS system, galactosamine-specific IIC component (EC 2.7.1.69)
  agaD (Ent638_3581): PTS system, galactosamine-specific IID component (EC 2.7.1.69)
  agaI (Ent638_3582): Galactosamine-6-phosphate isomerase (EC 5.3.1.-)
Operon agaR
  Site: GAAATGAAACGAAAG at -35 (score -1.1)
  agaR (Ent638_3571): Transcriptional repressor of N-acetylgalactosamine utilization, DeoR family
